Pathway: L-leucine biosynthesis
Organism: Mycobacterium marinum (strain ATCC BAA-535 / M)

Class: Amino-acid biosynthesis

Sub-pathway: L-leucine from 3-methyl-2-oxobutanoate
Step 2 of 4: 3-isopropylmalate dehydratase large subunit, gene leuC (MMAR_1726), UniProt B2HII1, EC 4.2.1.33
  (2R,3S)-3-isopropylmalate = (2S)-2-isopropylmalate [RHEA:32287]
  Cofactors: [4Fe-4S] cluster
  Function: Catalyzes the isomerization between 2-isopropylmalate and 3-isopropylmalate, via the formation of 2-isopropylmaleate.
  Evidence for the pathway: by sequence model
Step 2 of 4: 3-isopropylmalate dehydratase small subunit, gene leuD (MMAR_1727), UniProt B2HII2, EC 4.2.1.33
  (2R,3S)-3-isopropylmalate = (2S)-2-isopropylmalate [RHEA:32287]
  Evidence for the pathway: by sequence model
Step 3 of 4: 3-isopropylmalate dehydrogenase, gene leuB (MMAR_1716), UniProt B2HIH1, EC 1.1.1.85
  (2R,3S)-3-isopropylmalate + NAD(+) = 4-methyl-2-oxopentanoate + CO2 + NADH [RHEA:32271]
  Cofactors: Mg(2+), Mn(2+)
  Location: Cytoplasm
  Function: Catalyzes the oxidation of 3-carboxy-2-hydroxy-4-methylpentanoate (3-isopropylmalate) to 3-carboxy-4-methyl-2-oxopentanoate. The product decarboxylates to 4-methyl-2 oxopentanoate.
  Evidence for the pathway: by sequence model
